Reaction: UDP + H(+) + eugenol 2-O-beta-D-glucopyranosyl-(1 -> 2)-[O-beta-D-xylopyranosyl-(1 -> 6)]-O-beta-D-glucopyranoside = UDP-alpha-D-glucose + eugenol beta-primeveroside
Mass and charge balanced.
Compounds:
- UDP (MNXM1102128; chebi:58223), C9H11N2O12P2, charge -3, SMILES O=C1C=CN([C@@H]2O[C@H](COP(=O)([O-])OP(=O)([O-])[O-])[C@@H](O)[C@H]2O)C(=O)N1
- H(+) (MNXM1; mnx:PROTON), H, charge 1, SMILES [H+]
- eugenol 2-O-beta-D-glucopyranosyl-(1 -> 2)-[O-beta-D-xylopyranosyl-(1 -> 6)]-O-beta-D-glucopyranoside (MNXM511904; metacycM:CPD-19194), C27H40O16, charge 0, SMILES C=CCC1=CC=C(O[C@@H]2O[C@H](CO[C@@H]3OC[C@@H](O)[C@H](O)[C@H]3O)[C@@H](O)[C@H](O)[C@H]2O[C@@H]2O[C@H](CO)[C@@H](O)[C@H](O)[C@H]2O)C(OC)=C1
- UDP-alpha-D-glucose (MNXM1364019; chebi:58885), C15H22N2O17P2, charge -2, SMILES O=C1C=CN([C@@H]2O[C@H](COP(=O)([O-])OP(=O)([O-])O[C@H]3O[C@H](CO)[C@@H](O)[C@H](O)[C@H]3O)[C@@H](O)[C@H]2O)C(=O)N1
- eugenol beta-primeveroside (MNXM17602; metacycM:CPD-14737), C21H30O11, charge 0, SMILES C=CCC1=CC(OC)=C(O[C@@H]2O[C@H](CO[C@@H]3OC[C@@H](O)[C@H](O)[C@H]3O)[C@@H](O)[C@H](O)[C@H]2O)C=C1

The same reaction in each source database:
- MetaCyc: UDP-alpha-D-glucose + eugenol beta-primeveroside => eugenol 2-O-beta-D-glucopyranosyl-(1 -> 2)-[O-beta-D-xylopyranosyl-(1 -> 6)]-O-beta-D-glucopyranoside + UDP + H+

Names: eugenyl-xylopyranosyl-glucopyranoside glucosyltransferase
EC numbers: 2.4.1
Source identifiers: MetaCyc RXN18C3-54
MetaNetX MNXR165320
